# hsa-miR-21-3p

Organism: Homo sapiens
Source: miRTarBase
Content: experimentally tested microRNA to target interactions; genes are those of the organism named

Repressed targets with strong evidence (23):
- DDX23 (DEAD-box helicase 23): Luciferase reporter assay, Northern blotting; PMID 33311703
- EPHA4 (EPH receptor A4): Luciferase reporter assay, Immunofluorescence, qRT-PCR; PMID 32507001
- FASLG (Fas ligand): Luciferase reporter assay, Western blot; PMID 25394756
- FBP1 (fructose-bisphosphatase 1): Immunofluorescence, Immunohistochemistry (IHC), Luciferase reporter assay, RNA-seq (site UCUCCAUAAUGCCACUGGUGUUA); PMID 34221869
- FOXM1 (forkhead box M1): Luciferase reporter assay, Western blotting, Microarray, qRT-PCR; PMID 32782495
- GAS5 (growth arrest specific 5): Luciferase reporter assay, Western blotting, Immunohistochemistry (IHC); PMID 33312752
- HPGD (15-hydroxyprostaglandin dehydrogenase): Luciferase reporter assay, qRT-PCR, Western blot; PMID 27561985
- LIX1L (limb and CNS expressed 1 like): Immunofluorescence, Immunohistochemistry (IHC), Luciferase reporter assay, RNA-seq; PMID 34221869
- MAT2A (methionine adenosyltransferase 2A): Luciferase reporter assay, Microarray, qRT-PCR, Western blot (site CUAUUCUGUCCCUAGGUGUUU, ACAGGGGGUCUGGCUGGUGUUA); PMID 24098708
- MAT2B (methionine adenosyltransferase 2 non-catalytic beta subunit): Luciferase reporter assay, Microarray, qRT-PCR, Western blot (site UAUAAAAAUC-AUUGGUGUUC, UAUAAAAAUC- AUUGAUAUCU); PMID 24098708
- NBR2 (neighbor of BRCA1 lncRNA 2): Luciferase reporter assay, qRT-PCR; PMID 31571148
- NFIA (nuclear factor I A): Luciferase reporter assay, Western blotting, qRT-PCR; PMID 32474254
- PDCD4 (programmed cell death 4): Western blot; Immunofluorescence, qRT-PCR, Western blot; PMID 28123598, 26595526
- PTEN (phosphatase and tensin homolog): qRT-PCR, Western blot; Western blotting, Immunohistochemistry (IHC), Immunofluorescence, qRT-PCR (site cUGCUGUUu); PMID 25963606, 31660076
- RBPMS (RNA binding protein, mRNA processing factor): Luciferase reporter assay; PMID 27166999
- RCBTB1 (RCC1 and BTB domain containing protein 1): Luciferase reporter assay; PMID 27166999
- SMAD7 (SMAD family member 7): Luciferase reporter assay, Western blotting, qRT-PCR (site AGAUAAACACAAGAUUGGUGUUU); Luciferase reporter assay, Western blotting, qRT-PCR; PMID 31554487, 33763375
- SOX7 (SRY-box transcription factor 7): Luciferase reporter assay, Northern blotting, qRT-PCR, Western blotting; Luciferase reporter assay, Northern blotting, qRT-PCR, Western blotting (site CAGUAUCACCAGACAUUAAGCUA); PMID 32782620
- SPRY1 (sprouty RTK signaling antagonist 1): Luciferase reporter assay, qRT-PCR, ELISA (site AAUUGGCAAGAGUGUUGGUGUUU); PMID 32632603, 32634115
- STAT3 (signal transducer and activator of transcription 3): Luciferase reporter assay, qRT-PCR, Western blot (site ACUCUUCAGUACAUAAUAAGCUU, ACUCUUCAGUACAUAUAACUGAU); PMID 27895788
- TIMP3 (TIMP metallopeptidase inhibitor 3): Luciferase reporter assay, Immunofluorescence, qRT-PCR, Flow cytometry; PMID 33942238, 32507001
- ZNF350 (zinc finger protein 350): Luciferase reporter assay, qRT-PCR, Western blot; PMID 27586871
- ZNF608 (zinc finger protein 608): Luciferase reporter assay; PMID 27166999

Weak evidence from CLASH, PMID 23622248 (2):
- KMT5B (lysine methyltransferase 5B)
- MED25 (mediator complex subunit 25)

Weak evidence from HITS-CLIP, PMID 19536157 (4):
- CPM (carboxypeptidase M)
- CYCS (cytochrome c, somatic)
- ELMO1 (engulfment and cell motility 1)
- ZNF793 (zinc finger protein 793)

Weak evidence from HITS-CLIP, PMID 23313552 (6):
- AMMECR1L (AMMECR1 like)
- CDC42 (cell division cycle 42)
- FBXL18 (F-box and leucine rich repeat protein 18)
- FUT2 (fucosyltransferase 2 (H blood group))
- NAA30 (N-alpha-acetyltransferase 30, NatC catalytic subunit)
- NUP98 (nucleoporin 98 and 96 precursor)

Weak evidence from HITS-CLIP, PMID 23824327 (11):
CERS6, GDPGP1, GGCX, HIVEP3, IRS4, ITK, MCMDC2, SMAD1, TRIM14, TRIM44, TWSG1

Weak evidence from HITS-CLIP, PMID 24906430 (1):
CLASP1

Weak evidence from HITS-CLIP, PMID 27418678 (1):
SNX24

Weak evidence from HITS-CLIP, PMID 28735896 (2):
LARP4B, RGS2

Weak evidence from Microarray, PMID 22995316 (1):
- CLIP4 (CAP-Gly domain containing linker protein family member 4)

Weak evidence from PAR-CLIP, HITS-CLIP, PMID 21572407 (1):
RNF149

Weak evidence from PAR-CLIP, PMID 20371350 (6):
BLTP3A LCLAT1 PRIM1 SF1 SLC35D4 SOX4

Weak evidence from PAR-CLIP, PMID 21572407 (3):
GAS1, SH3GLB1, ZNF267

Weak evidence from PAR-CLIP, PMID 22012620 (4):
- CALM1 (calmodulin 1)
- SALL1 (spalt like transcription factor 1)
- SNX13 (sorting nexin 13)
- ZBTB46 (zinc finger and BTB domain containing 46)

Weak evidence from PAR-CLIP, PMID 22100165 (3):
AGAP1, NCAM2, NOC3L

Weak evidence from PAR-CLIP, PMID 22291592 (4):
- AGBL3 (AGBL carboxypeptidase 3)
- GPAM (glycerol-3-phosphate acyltransferase, mitochondrial)
- KIF6 (kinesin family member 6)
- ZNF546 (zinc finger protein 546)

Weak evidence from PAR-CLIP, PMID 23446348 (8):
DNAJC10, ZNF132, ARRDC2, RAB32, GPR137C, ST13, SOX11, FAM241A

Weak evidence from PAR-CLIP, PMID 23592263 (9):
- LINC02691 (long independently transcribed non-coding RNA 2691)
- RIMOC1 (RAB7A interacting MON1-CCZ1 complex subunit 1)
- UBA1 (ubiquitin like modifier activating enzyme 1)
- CELF1 (CUGBP Elav-like family member 1)
- SREK1IP1 (SREK1 interacting protein 1)
- BMAL1 (basic helix-loop-helix ARNT like 1)
- SGK1 (serum/glucocorticoid regulated kinase 1)
- CCND1 (cyclin D1)
- ZNF618 (zinc finger protein 618)

Weak evidence from PAR-CLIP, PMID 24398324 (1):
- STARD13 (StAR related lipid transfer domain containing 13)

Weak evidence from PAR-CLIP, PMID 26701625 (2):
- SON (SON DNA and RNA binding protein)
- TMED7-TICAM2 (TMED7-TICAM2 readthrough)

Weak evidence from PAR-CLIP, PMID 27292025 (2):
- LEMD2 (LEM domain nuclear envelope protein 2)
- MRE11 (MRE11 double strand break repair nuclease)

Weak evidence from RNA-seq, PMID 38540371 (1):
VWCE

Weak evidence from qRT-PCR, PMID 28418912 (1):
L1CAM
